A KEGG ortholog group

Pathways
* Virion - Orthopoxvirus (map03268)

Functional classification
* KEGG Orthology (KO) > Brite Hierarchies > Viral protein families > Viral proteins
* Viral proteins > dsDNA viruses > Poxviridae

The ortholog described above: Orthopoxvirus complement control protein C3
KEGG ortholog K25993
Symbol: C3L

References
* Kotwal GJ and Moss B. Analysis of a large cluster of nonessential genes deleted from a vaccinia virus terminal transposition mutant. Virology 167:524-37 (1988) PMID:2849238
* Isaacs SN et al. Vaccinia virus complement-control protein prevents antibody-dependent complement-enhanced neutralization of infectivity and contributes to virulence. Proc Natl Acad Sci U S A 89:628-32 (1992) PMID:1731333
